AT4G35530, phosphatidylinositolglycan-related protein (Arabidopsis thaliana)
============================================================

Lipid-related gene in the LIPID MAPS Proteome Database (LMP010827). Gene ID 829705. UniProt Q8VY53.

Synonyms: F8D20.40; F8D20_40
GO function: phosphatidylinositol N-acetylglucosaminyltransferase activity (IEA)
Domains: GPI-GlcNAc transferase complex, PIG-H component, conserved domain